Transcription factor: POU4F3 (POU class 4 homeobox 3)
Species: Homo sapiens
Database: CollecTRI
Content: signed transcription factor to target gene interactions collected from curated and text-mined resources

Activated targets (6):
- RIT2 (Ras like without CAAX 2): GOA; PMID 23805044
- NTF3 (neurotrophin 3): ExTRI (sign from the factor's usual mode); PMID 15465029
- MYO6 (myosin VI): ExTRI (sign from the factor's usual mode); PMID 24535414
- BDNF (brain derived neurotrophic factor): GOA; PMID 15465029
- LHX3 (LIM homeobox 3): SIGNOR; PMID 17331196
- INA (internexin neuronal intermediate filament protein alpha): ExTRI, GEREDB; PMID 7852360, 8713067
